BIN3 (Homo sapiens): relations recorded in Comparative Toxicogenomics Database
This database curates links between chemicals and genes. Its gene-to-gene pairs are inferred by rule, often only because both genes are linked to the same chemical, so the cited papers may not show a direct effect.

BIN3 has its expression controlled by ESR1 [PMID 18310284]; ESR2 [PMID 18310284]; PPARA [PMID 19710929].
BIN3 is affected by (-)-epigallocatechin 3-gallate [PMID 22079256]; Aflatoxin B2 alpha [PMID 30157460]; CGP 52608 [PMID 28238834]; N(alpha)-methyl-L-tryptophan [PMID 31054353]; Resveratrol [PMID 23557933]; aflatoxin B1 [PMID 27153756, 30157460]; all-trans-retinoic acid [PMID 33167477]; benzo[a]pyrene [PMID 27901495, 30157460]; benzo[a]pyrene diol epoxide I [PMID 20382639]; benzo[e]pyrene [PMID 30157460]; bisphenol A [PMID 31601247]; copper(II) sulfate [PMID 19549813]; coumestrol [PMID 18310284]; doxorubicin [PMID 29803840]; methapyrilene [PMID 30157460]; ozone [PMID 35430440]; paclitaxel [PMID 15907983]; pirinixic acid [PMID 19710929]; potassium chromate [PMID 22079256]; sodium arsenite [PMID 33939924]; valproic acid [PMID 29154799].
BIN3 is in a complex with CAPRIN1; RORA.